Reaction: CPLX0-7618 = G7137-MONOMER + Ni(2+)
Not balanced or not checked.
Compounds:
- CPLX0-7618 (MNXM507128; seedM:cpd29119)
- G7137-MONOMER (MNXM521732; seedM:cpd29276)
- Ni(2+) (MNXM731950; chebi:49786), Ni, charge 2, SMILES [Ni+2]

The same reaction in each source database:
- ModelSEED: Ni2+ + G7137-MONOMER = CPLX0-7618

Names: RXN0-5250.c

Source identifiers: ModelSEED rxn28688
MetaNetX MNXR178442
